7-hydroxy-3-methylcoumarin
Bos taurus, Comparative Toxicogenomics Database, MeSH C050919

Interactions in context:
- Cesium binds to and promotes the reaction [[PROC protein results in increased metabolism of 4-methylumbelliferylguanidinobenzoate] which results in increased abundance of 7-hydroxy-3-methylcoumarin] (PMID 3793723)
- [PROC protein results in increased metabolism of 4-methylumbelliferylguanidinobenzoate] which results in increased abundance of 7-hydroxy-3-methylcoumarin (PMID 3793723)
- Sodium binds to and promotes the reaction [[PROC protein results in increased metabolism of 4-methylumbelliferylguanidinobenzoate] which results in increased abundance of 7-hydroxy-3-methylcoumarin] (PMID 3793723)
